# Depressive Symptoms
Organism: Homo sapiens
Source: DisGeNet, disease

Members (29):
- ABCC9, ACE, AP2B1, AVP, CYP19A1, CYP1A1, CYP1B1, CYP3A4, DAO, FASN, FMR1, IFNA13, IFNAR1, IL10, KCNS1, LRRK2, MAPK14, MMP9, NCKAP5, R3HDML, SERPINE1, SLC5A7, SULT1A1, SYNDIG1, SYNJ2, TGFB1, TIMP1, TXNRD2, VDR